Pathway figure: Copper in microbial pathogenesis: meddling with the metal
Paper: Copper in microbial pathogenesis: meddling with the metal. Marie I. Samanovic, et al. Cell Host Microbe. ;11(2):106-115. PMC3285254, F4
Candidate Mus musculus genes, from OCR of the figure and alias matching: Sod1, Mt2, Mt1

Caption: The fungal pathogen C. neoformans has conserved many of the Cu homeostasis proteins found in other fungi and humans, but exhibits unusual regulation of gene expression in response to Cu. Melanin is synthesized by Lac1, which receives Cu in the secretory pathway through the action of the cytosolic Atx1 Cu chaperone and the Ccc2 Cu+ transporting ATPase. The Clc-A chloride channel facilitates Cu loading in the secretory compartment of S. cerevisiae. Ctr1 and Ctr4 are two partially redundant, high affinity Cu+ transporters largely localized to the plasma membrane. MT1 and MT2 are predicted to bind Cu+ and which have been shown to be essential for Cu detoxification. Sod1 mutants are sensitive to oxidative stress, have reduced melanin production and attenuated virulence in mice. The Cuf1 transcription factor is required for the activation of Ctr1 and Ctr4 expression in response to Cu deficiency and for MT1 and MT2 expression during Cu excess.
